MNXR156912: Exchange of 1-Palmitoylglycerol

Reaction: 1-hexadecanoylglycerol [side 1] = 1-hexadecanoylglycerol [side 2]
Mass and charge balanced. Transport between compartments.
Compounds:
- 1-hexadecanoylglycerol (MNXM1107664; chebi:69081), C19H38O4, charge 0, SMILES CCCCCCCCCCCCCCCC(=O)OCC(O)CO

The same reaction in each source database:
- BiGG EX_magpalm_hs_e (Exchange of 1-Palmitoylglycerol): 1-Palmitoylglycerol [model boundary] = 1-Palmitoylglycerol [extracellular]
